Pathway figure: Microenvironment interactions and B-cell receptor signaling in Chronic Lymphocytic Leukemia: implications for disease pathogenesis and treatment
Paper: Microenvironment interactions and B-cell receptor signaling in Chronic Lymphocytic Leukemia: implications for disease pathogenesis and treatment. Elisa ten Hacken, et al. Biochim Biophys Acta. ;1863(3):401-413. PMC4715999, F2
Text mining of the figure suggests these Homo sapiens genes: CD5, CCL4, CCL3, CD22, CD19, CD79A, CD79B, LYN, SYK, BTK, PLCG2, BLNK, TF

Caption: BCR triggering by an antigen induces activation of early kinases, including LYN and SYK [], which then transduce the signal to cytoskeletal activators, including HS1 protein [, ], and to other early effectors of the signaling response, including BTK kinase []. Through the BLNK adaptor, BTK activates PLCγ2, and subsequent downstream responses, including calcium signaling (Ca2+), PKC, NFκB and ERK kinase [, ], and nuclear transcription factors (TF). The positive co-receptor CD19 contributes to the activation of the PI3K-AKT pathway and to survival induction []. The signaling response ultimately promotes activation of nuclear transcription, including CCL3 and CCL4 chemokine genes, which are then produced and secreted []. The signaling response is tightly modulated by negative coreceptors (e.g. CD22, CD5) and phosphatases, including SHP1 and SHIP1/2.
